# Procaine (PW126561)

Organism: Homo sapiens
Category: Drug Action

## Summary
Procaine is an anesthetic used mainly for peripheral and spinal nerve block, it is an ester with slow onset and short duration of action, used mainly for oral surgery. Procaine has the additional effect of constricting blood vessels to reduce bleeding. It is metabolized in the plasma by pseudocholinesterase by the process of hydrolysis into para-aminobenzoic acid (PABA) when is excreted through the process of diuresis. It's mechanism of action in mainly by inhibiting sodium flux through voltage gated sodium channels, due to this an action potential cannot be conducted. It binds to the receptor site in the cytoplasmic portion of the sodium channel, it also antagonizes N-methyl-D-aspartate (NMDA), nicotinic acetylcholine and serotonin receptors.

## Proteins
Ryanodine receptor 2 (RYR2, Q92736); Tropomyosin alpha-1 chain (TPM1, P09493); Tropomyosin beta chain (TPM2, P07951); cAMP-dependent protein kinase catalytic subunit alpha (PRKACA, P17612); AcTiniN

## Genes in the diagram
CACNB1, SCN5A, KCNIP2, ALG10B, KCNE1, KCNJ8, KCNJ4

## Compounds and other labels in the diagram
Calcium; Potassium; Procaine; Sodium; Troponin

## References
PMID 30000669, PMID 31855383